SynGO synapse annotation of RAB21
Organism: Homo sapiens
Type: Gene Ontology causal activity model
Rationale: Live imaging studies tracking the movement of Ti-VAMP positive vesicles in neurites of hippocampal neurons indicate the regulation of the velocity of motion of these vesicles when constitutively active or dominant negative Rab21 is over-expressed in these neurons.. Experimental description: Materials and Methods "Human Q78L DCAAX Rab21 (amino acids 1-220) was cloned by PCR into pB6 as a C-terminal fusion to Gal4 DNA-binding domain."
Gene products: RAB21

Annotated activities:
1. activity of RAB21 [PMID 22705394]
   part of: anterograde axonal transport (occurs in hippocampal formation) [PMID 22705394]